Source: MetaCyc pathway diagram

Processes:
1. O-acetyl-L-serine + ethanethiol => acetate + S-ethyl-L-cysteine + H+
2. O2 + H2O + S-ethyl-L-cysteine => hydrogen peroxide + ethiin
   catalysed by: MetC
3. ethiin => ethylsulfenate + 2-aminoprop-2-enoate
   catalysed by: S-alk(en)-L-cysteine sulfoxide lyase (needs or is activated by PLP) (inhibited by hydroxylamine); alliinase
4. H2O + 2-aminoprop-2-enoate => pyruvate + ammonium
5. 2 ethylsulfenate => H2O + diethyl thiosulfinate

This is the pathway ethiin metabolism

Identifier: PWY-5708
